Curated chemical-gene interactions, Comparative Toxicogenomics Database
Organism: organism not stated

The compound results in decreased activity of protein:
- TYMP (PMID 16457948)

Compound: 5-chloro-6-(1-(2-iminopyrrolidinyl) methyl)uracil hydrochloride (MeSH C119063)
